Diethylnitrosamine (part 10 of 18)
Rattus norvegicus, Comparative Toxicogenomics Database, MeSH D004052

- [Diethylnitrosamine co-treated with beta-Naphthoflavone] results in increased expression of LOX mRNA (PMID 18164116)
- [Diethylnitrosamine co-treated with beta-Naphthoflavone] results in increased expression of LOXL1 mRNA (PMID 18164116)
- [Diethylnitrosamine co-treated with Thioacetamide] results in increased expression of LOXL1 mRNA (PMID 28943392)
- [indole-3-carbinol co-treated with Diethylnitrosamine] results in increased expression of LOXL1 mRNA (PMID 22129741)
- [Diethylnitrosamine co-treated with beta-Naphthoflavone] results in increased expression of LPAR1 mRNA (PMID 18164116)
- [Diethylnitrosamine co-treated with beta-Naphthoflavone] results in increased expression of LPIN1 mRNA (PMID 18164116)
- [indole-3-carbinol co-treated with Diethylnitrosamine co-treated with Acetylcysteine] results in decreased expression of LPIN1 mRNA (PMID 22129741)
- [Diethylnitrosamine co-treated with beta-Naphthoflavone] results in increased expression of LPL mRNA (PMID 18164116)
- [Diethylnitrosamine co-treated with beta-Naphthoflavone] results in increased expression of LRAT mRNA (PMID 18164116)
- [Diethylnitrosamine co-treated with Clofibric Acid] affects the expression of LRP6 mRNA (PMID 17602206)
- [Diethylnitrosamine co-treated with caffeic acid phenethyl ester] results in decreased expression of LRRC15 mRNA (PMID 20360939)
- [indole-3-carbinol co-treated with Diethylnitrosamine] results in increased expression of LRRCC1 mRNA (PMID 22129741)
- [Diethylnitrosamine co-treated with beta-Naphthoflavone] results in decreased expression of LRRN3 mRNA (PMID 18164116)
- [indole-3-carbinol co-treated with Diethylnitrosamine] results in increased expression of LRRN4 mRNA (PMID 22129741)
- [indole-3-carbinol co-treated with Diethylnitrosamine] results in increased expression of LSM5 mRNA (PMID 22129741)
- [Diethylnitrosamine co-treated with Clofibric Acid] affects the expression of LSM7 mRNA (PMID 17602206)
- [Diethylnitrosamine co-treated with Thioacetamide] results in increased expression of LSP1 mRNA (PMID 28943392)
- [Diethylnitrosamine co-treated with Clofibric Acid] affects the expression of LSS mRNA (PMID 17602206)
- [Diethylnitrosamine co-treated with Clofibric Acid] affects the expression of LTA4H mRNA (PMID 17602206)
- [Diethylnitrosamine co-treated with beta-Naphthoflavone] results in increased expression of LTBP1 mRNA (PMID 18164116)
- [Diethylnitrosamine co-treated with beta-Naphthoflavone] results in increased expression of LTBP2 mRNA (PMID 18164116)
- [Diethylnitrosamine co-treated with beta-Naphthoflavone] results in increased expression of LTBP3 mRNA (PMID 18164116)
- [Diethylnitrosamine co-treated with beta-Naphthoflavone] results in decreased expression of LTC4S mRNA (PMID 18164116)
- [Diethylnitrosamine co-treated with Clofibric Acid] affects the expression of LTC4S mRNA (PMID 17602206)
- [Diethylnitrosamine co-treated with beta-Naphthoflavone] results in increased expression of LXN mRNA (PMID 18164116)
- [Diethylnitrosamine co-treated with beta-Naphthoflavone] results in increased expression of LY6B mRNA (PMID 18164116)
- [Diethylnitrosamine co-treated with beta-Naphthoflavone] results in increased expression of LY6C mRNA (PMID 18164116)
- [indole-3-carbinol co-treated with Diethylnitrosamine co-treated with Acetylcysteine] results in decreased expression of LY9 mRNA (PMID 22129741)
- [indole-3-carbinol co-treated with Diethylnitrosamine] results in increased expression of LYPD1 mRNA (PMID 22129741)
- [indole-3-carbinol co-treated with Diethylnitrosamine co-treated with Acetylcysteine] results in decreased expression of LYPLAL1 mRNA (PMID 22129741)
- [Diethylnitrosamine co-treated with Thioacetamide] results in increased expression of LYZ mRNA (PMID 28943392)
- [indole-3-carbinol co-treated with Diethylnitrosamine co-treated with Acetylcysteine] results in decreased expression of LYZL4 mRNA (PMID 22129741)
- [Diethylnitrosamine co-treated with beta-Naphthoflavone] results in increased expression of MAF mRNA (PMID 21295105)
- [Diethylnitrosamine co-treated with Clofibric Acid] affects the expression of MAF mRNA (PMID 17602206)
- [Diethylnitrosamine co-treated with beta-Naphthoflavone] results in increased expression of MAFK mRNA (PMID 18164116)
- [Diethylnitrosamine co-treated with beta-Naphthoflavone] results in increased expression of MAGED2 mRNA (PMID 18164116)
- [Diethylnitrosamine co-treated with beta-Naphthoflavone] results in increased expression of MAGEH1 mRNA (PMID 18164116)
- [Diethylnitrosamine co-treated with Clofibric Acid] affects the expression of MAN1A mRNA (PMID 17602206)
- [Diethylnitrosamine co-treated with Clofibric Acid] affects the expression of MAN2B1 mRNA (PMID 17602206)
- [Diethylnitrosamine co-treated with Clofibric Acid] affects the expression of MAN2C1 mRNA (PMID 17602206)
- [Diethylnitrosamine co-treated with kojic acid co-treated with Diethylnitrosamine] results in decreased expression of MAOA mRNA (PMID 18544905)
- [Diethylnitrosamine co-treated with kojic acid co-treated with Diethylnitrosamine] results in decreased expression of MAOB mRNA (PMID 18544905)
- [Diethylnitrosamine co-treated with kojic acid] results in increased expression of MAOB mRNA (PMID 18544905)
- [Fenofibrate co-treated with Diethylnitrosamine] results in decreased expression of MAOB mRNA (PMID 18253720)
- [Diethylnitrosamine co-treated with Clofibric Acid] affects the expression of MAP1LC3A mRNA (PMID 17602206)
- [Diethylnitrosamine co-treated with Clofibric Acid] affects the expression of MAP2K3 mRNA (PMID 17602206)
- [Diethylnitrosamine co-treated with beta-Naphthoflavone] results in decreased expression of MAP2K5 mRNA (PMID 18164116)
- [Dietary Fats co-treated with Diethylnitrosamine] results in increased phosphorylation of MAPK1 protein (PMID 19004024)
- [Diethylnitrosamine co-treated with beta-Naphthoflavone] results in decreased expression of MAPK1 mRNA (PMID 18164116)
- [Diethylnitrosamine co-treated with Carbon Tetrachloride] results in increased phosphorylation of MAPK1 protein (PMID 29923357)
- [Diethylnitrosamine co-treated with Thioacetamide] results in increased expression of MAPK1 mRNA (PMID 23830814)
- Gefitinib inhibits the reaction [Diethylnitrosamine results in increased phosphorylation of MAPK1 protein] (PMID 15660382)
- Lycopene inhibits the reaction [[Dietary Fats co-treated with Diethylnitrosamine] results in increased phosphorylation of MAPK1 protein] (PMID 19551842)
- Methionine inhibits the reaction [Diethylnitrosamine results in increased phosphorylation of MAPK1 protein] (PMID 38367245)
- Plant Extracts inhibits the reaction [[Dietary Fats co-treated with Diethylnitrosamine] results in increased phosphorylation of MAPK1 protein] (PMID 19551842)
- Plant Extracts inhibits the reaction [[Diethylnitrosamine co-treated with Carbon Tetrachloride] results in increased phosphorylation of MAPK1 protein] (PMID 29923357)
- [Sorafenib co-treated with Methionine] inhibits the reaction [Diethylnitrosamine results in increased phosphorylation of MAPK1 protein] (PMID 38367245)
- [Diethylnitrosamine co-treated with caffeic acid phenethyl ester] results in decreased expression of MAPK14 mRNA (PMID 20360939)
- [Diethylnitrosamine co-treated with Thioacetamide co-treated with Thioctic Acid] results in increased expression of MAPK14 mRNA (PMID 23830814)
- [Diethylnitrosamine co-treated with Thioacetamide] results in increased expression of MAPK14 mRNA (PMID 23830814)
- [Mastic Resin co-treated with Diethylnitrosamine] results in decreased expression of MAPK14 mRNA (PMID 18977376)
- [Dietary Fats co-treated with Diethylnitrosamine] results in increased phosphorylation of MAPK3 protein (PMID 19004024, 19551842)
- [Diethylnitrosamine co-treated with Carbon Tetrachloride] results in increased phosphorylation of MAPK3 protein (PMID 29923357)
- [Diethylnitrosamine co-treated with Thioacetamide co-treated with Thioctic Acid] results in increased expression of MAPK3 mRNA (PMID 23830814)
- [Diethylnitrosamine co-treated with Thioacetamide] results in increased expression of MAPK3 mRNA (PMID 23830814)
- Gefitinib inhibits the reaction [Diethylnitrosamine results in increased phosphorylation of MAPK3 protein] (PMID 15660382)
- [Mastic Resin co-treated with Diethylnitrosamine] results in decreased expression of MAPK3 mRNA (PMID 18977376)
- Methionine inhibits the reaction [Diethylnitrosamine results in increased phosphorylation of MAPK3 protein] (PMID 38367245)
- Plant Extracts inhibits the reaction [[Diethylnitrosamine co-treated with Carbon Tetrachloride] results in increased phosphorylation of MAPK3 protein] (PMID 29923357)
- Silymarin inhibits the reaction [[Diethylnitrosamine co-treated with Carbon Tetrachloride] results in increased phosphorylation of MAPK3 protein] (PMID 29923357)
- [Sorafenib co-treated with Methionine] inhibits the reaction [Diethylnitrosamine results in increased phosphorylation of MAPK3 protein] (PMID 38367245)
- thymoquinone inhibits the reaction [[Diethylnitrosamine co-treated with Carbon Tetrachloride] results in increased phosphorylation of MAPK3 protein] (PMID 29923357)
- [Diethylnitrosamine co-treated with Thioacetamide co-treated with Thioctic Acid] results in increased expression of MAPK8 mRNA (PMID 23830814)
- [Diethylnitrosamine co-treated with Thioacetamide] results in increased expression of MAPK8 mRNA (PMID 23830814)
- [Diethylnitrosamine co-treated with Clofibric Acid] affects the expression of MAPK9 mRNA (PMID 17602206)
- Acetylcysteine inhibits the reaction [[indole-3-carbinol co-treated with Diethylnitrosamine] results in increased expression of MAPKAPK3 mRNA] (PMID 22129741)
- [Diethylnitrosamine co-treated with Clofibric Acid] affects the expression of MAPKAPK3 mRNA (PMID 17602206)
- [indole-3-carbinol co-treated with Diethylnitrosamine] results in increased expression of MAPKAPK3 mRNA (PMID 22129741)
- [Diethylnitrosamine co-treated with beta-Naphthoflavone] results in increased expression of MAPT mRNA (PMID 18164116)
- Diethylnitrosamine results in increased expression of and results in increased phosphorylation of MAPT protein (PMID 19542621, 20387270)
- [Diethylnitrosamine co-treated with Thioacetamide] results in decreased expression of MASP1 mRNA (PMID 28943392)
- [Diethylnitrosamine co-treated with Thioacetamide] results in decreased expression of MAT1A mRNA (PMID 28943392)
- [Diethylnitrosamine co-treated with Phenobarbital] results in increased expression of MAT2A mRNA (PMID 25374375)
- [Diethylnitrosamine co-treated with Phenobarbital] results in increased methylation of MAT2A promoter (PMID 25374375)
- [Diethylnitrosamine co-treated with Phenobarbital] results in decreased expression of MB21D2 mRNA (PMID 25374375)
- [Diethylnitrosamine co-treated with Phenobarbital] results in decreased methylation of MB21D2 promoter (PMID 25374375)
- [Diethylnitrosamine co-treated with Clofibric Acid] affects the expression of MBL1 mRNA (PMID 17602206)
- [Diethylnitrosamine co-treated with Thioacetamide] results in decreased expression of MBL1 mRNA (PMID 28943392)
- [Diethylnitrosamine co-treated with beta-Naphthoflavone] results in decreased expression of MBP mRNA (PMID 18164116)
- [Diethylnitrosamine co-treated with beta-Naphthoflavone] results in decreased expression of MCPT8 mRNA (PMID 18164116)
- [Diethylnitrosamine co-treated with Clofibric Acid] affects the expression of MCTS1 mRNA (PMID 17602206)
- [Diethylnitrosamine co-treated with beta-Naphthoflavone] results in decreased expression of MDH1 mRNA (PMID 18164116)
- Dahuang Zhechong pill inhibits the reaction [Diethylnitrosamine results in increased expression of MDK protein] (PMID 36731809)
- [Diethylnitrosamine co-treated with 2-Acetylaminofluorene] affects the expression of and affects the localization of MDM2 protein (PMID 11003613)
- [Diethylnitrosamine co-treated with kojic acid co-treated with Diethylnitrosamine] results in decreased expression of MDM2 mRNA (PMID 18544905)
- [Diethylnitrosamine co-treated with beta-Naphthoflavone] results in decreased expression of MDM4 mRNA (PMID 18164116)
- Acetylcysteine inhibits the reaction [[indole-3-carbinol co-treated with Diethylnitrosamine] results in increased expression of ME1 mRNA] (PMID 22129741)
- [Diethylnitrosamine co-treated with caffeic acid phenethyl ester] results in decreased expression of ME1 mRNA (PMID 20360939)
- [Diethylnitrosamine co-treated with oxfendazole] results in increased expression of ME1 mRNA (PMID 20033131)
- [indole-3-carbinol co-treated with Diethylnitrosamine co-treated with Acetylcysteine] results in decreased expression of ME1 mRNA (PMID 22129741)
- [indole-3-carbinol co-treated with Diethylnitrosamine] results in increased expression of ME1 mRNA (PMID 22129741)
- isoquercitrin inhibits the reaction [[Diethylnitrosamine co-treated with oxfendazole] results in increased expression of ME1 mRNA] (PMID 20033131)
- Melatonin inhibits the reaction [[Diethylnitrosamine co-treated with oxfendazole] results in increased expression of ME1 mRNA] (PMID 20033131)
- [Omeprazole co-treated with Diethylnitrosamine] results in increased expression of ME1 mRNA (PMID 22687989)
- [oxfendazole co-treated with Diethylnitrosamine] results in increased expression of ME1 mRNA (PMID 18754104)
- [Diethylnitrosamine co-treated with Clofibric Acid] affects the expression of ME3 mRNA (PMID 17602206)
- [Diethylnitrosamine co-treated with beta-Naphthoflavone] results in decreased expression of MECP2 mRNA (PMID 18164116)
- [Diethylnitrosamine co-treated with Clofibric Acid] affects the expression of MED20 mRNA (PMID 17602206)
- [Diethylnitrosamine co-treated with beta-Naphthoflavone] results in increased expression of MEGF8 mRNA (PMID 18164116)
- [Diethylnitrosamine co-treated with beta-Naphthoflavone] results in decreased expression of MEOX2 mRNA (PMID 18164116)
- [Diethylnitrosamine co-treated with beta-Naphthoflavone] results in increased expression of MEST mRNA (PMID 18164116)
- MET affects the susceptibility to Diethylnitrosamine (PMID 19123478)
- fumagillin promotes the reaction [Diethylnitrosamine results in increased expression of METAP2 mRNA] (PMID 15682466)
- [indole-3-carbinol co-treated with Diethylnitrosamine] results in increased expression of MFAP4 mRNA (PMID 22129741)
- [Diethylnitrosamine co-treated with Clofibric Acid] affects the expression of MFHAS1 mRNA (PMID 17602206)
- [Diethylnitrosamine co-treated with Phenobarbital] results in increased expression of MFSD12 mRNA (PMID 25374375)
- [Diethylnitrosamine co-treated with Phenobarbital] results in increased methylation of MFSD12 promoter (PMID 25374375)
- [Diethylnitrosamine co-treated with Clofibric Acid] affects the expression of MGAT1 mRNA (PMID 17602206)
- Ascorbic Acid inhibits the reaction [[kojic acid co-treated with Diethylnitrosamine] results in increased expression of MGMT mRNA] (PMID 18544905)
- [Diethylnitrosamine co-treated with Clofibric Acid] affects the expression of MGMT mRNA (PMID 17602206)
- [Fenofibrate co-treated with Diethylnitrosamine] results in increased expression of MGMT mRNA (PMID 18253720)
- [kojic acid co-treated with Diethylnitrosamine] results in increased expression of MGMT mRNA (PMID 18544905)
- [Diethylnitrosamine co-treated with beta-Naphthoflavone] results in increased expression of MGP mRNA (PMID 18164116)
- [Diethylnitrosamine co-treated with Thioacetamide] results in increased expression of MGP mRNA (PMID 28943392)
- [Diethylnitrosamine co-treated with kojic acid co-treated with Diethylnitrosamine] results in decreased expression of MGST1 mRNA (PMID 18544905)
- [Diethylnitrosamine co-treated with kojic acid] results in increased expression of MGST1 mRNA (PMID 18544905)
- [Phenobarbital co-treated with Diethylnitrosamine] results in increased expression of MGST1 protein (PMID 20935162)
- [2-Acetylaminofluorene co-treated with Diethylnitrosamine] results in increased expression of MGST2 mRNA (PMID 16158176)
- [Diethylnitrosamine co-treated with 2-Acetylaminofluorene] results in increased expression of MGST2 mRNA (PMID 14656948)
- [Diethylnitrosamine co-treated with beta-Naphthoflavone] results in decreased expression of MID1IP1 mRNA (PMID 18164116)
- [Diethylnitrosamine co-treated with Clofibric Acid] affects the expression of MIF mRNA (PMID 17602206)
- [Diethylnitrosamine co-treated with kojic acid co-treated with Diethylnitrosamine] results in decreased expression of MIF mRNA (PMID 18544905)
- [Diethylnitrosamine co-treated with kojic acid] results in increased expression of MIF mRNA (PMID 18544905)
- [Diethylnitrosamine co-treated with Clofibric Acid] affects the expression of MIPEP mRNA (PMID 17602206)
- [Diethylnitrosamine co-treated with 2-Acetylaminofluorene] results in increased expression of MKI67 protein (PMID 17393424, 23665045)
- [Diethylnitrosamine co-treated with Cyclohexanols] results in increased expression of MKI67 protein (PMID 17393424)
- [Diethylnitrosamine co-treated with Phenobarbital] results in increased expression of MKI67 protein (PMID 17651763)
- Diosmin inhibits the reaction [[Diethylnitrosamine co-treated with 2-Acetylaminofluorene] results in increased expression of MKI67 protein] (PMID 23665045)
- Proliferating Cell Nuclear Antigen inhibits the reaction [Diethylnitrosamine results in increased expression of MKI67 protein] (PMID 24012840)
- [Diethylnitrosamine co-treated with beta-Naphthoflavone] results in increased expression of MKNK2 mRNA (PMID 18164116)
- [indole-3-carbinol co-treated with Diethylnitrosamine co-treated with Acetylcysteine] results in decreased expression of MLC1 mRNA (PMID 22129741)
- [Diethylnitrosamine co-treated with Clofibric Acid] affects the expression of MLEC mRNA (PMID 17602206)
- [Fenofibrate co-treated with Diethylnitrosamine] results in decreased expression of MLH1 mRNA (PMID 18253720)
- [Fenofibrate co-treated with Diethylnitrosamine] results in increased expression of MLH1 mRNA (PMID 18775883)
- [indole-3-carbinol co-treated with Diethylnitrosamine] results in increased expression of MLLT6 mRNA (PMID 22129741)
- [Diethylnitrosamine co-treated with beta-Naphthoflavone] results in increased expression of MMD mRNA (PMID 18164116)
- [Diethylnitrosamine co-treated with beta-Naphthoflavone] results in decreased expression of MME mRNA (PMID 18164116)
- [indole-3-carbinol co-treated with Diethylnitrosamine] results in increased expression of MMGT1 mRNA (PMID 22129741)
- [Diethylnitrosamine co-treated with Thioacetamide co-treated with Thioctic Acid] results in increased expression of MMP12 mRNA (PMID 23830814)
- [Diethylnitrosamine co-treated with Thioacetamide] results in increased expression of MMP12 mRNA (PMID 23830814)
- [Diethylnitrosamine co-treated with beta-Naphthoflavone] results in decreased expression of MMP14 mRNA (PMID 18164116)
- bacoside A inhibits the reaction [Diethylnitrosamine results in increased expression of and results in increased activity of MMP2 protein] (PMID 20084675)
- carfilzomib inhibits the reaction [Diethylnitrosamine results in increased expression of MMP2 protein] (PMID 24632418)
- [Diethylnitrosamine co-treated with 2-aminofluorene] results in increased expression of and results in increased activity of MMP2 protein (PMID 19052882)
- [Diethylnitrosamine co-treated with beta-Naphthoflavone] results in increased expression of MMP2 mRNA (PMID 18164116, 20045035)
- [Diethylnitrosamine co-treated with Thioacetamide co-treated with Thioctic Acid] affects the expression of MMP2 mRNA (PMID 23830814)
- Diethylnitrosamine results in increased expression of and results in increased activity of MMP2 protein (PMID 20084675)
- [Methylcholanthrene co-treated with Diethylnitrosamine] results in increased expression of MMP2 mRNA (PMID 12015029)
- [Methylcholanthrene co-treated with Diethylnitrosamine] results in increased expression of MMP2 protein (PMID 12015029)
- morin inhibits the reaction [Diethylnitrosamine results in increased expression of MMP2 protein] (PMID 19539802)
- [Diethylnitrosamine co-treated with beta-Naphthoflavone] results in increased expression of MMP23 mRNA (PMID 18164116)
- [indole-3-carbinol co-treated with Diethylnitrosamine] results in increased expression of MMP27 mRNA (PMID 22129741)
- [Diethylnitrosamine co-treated with caffeic acid phenethyl ester] results in increased expression of MMP3 mRNA (PMID 20360939)
- 2-aminofluorene promotes the reaction [Diethylnitrosamine results in increased activity of MMP9 protein] (PMID 19052882)
- bacoside A inhibits the reaction [Diethylnitrosamine results in increased expression of and results in increased activity of MMP9 protein] (PMID 20084675)
- [Diethylnitrosamine co-treated with 2-aminofluorene] results in increased expression of MMP9 protein (PMID 19052882)
- Diethylnitrosamine results in increased expression of and results in increased activity of MMP9 protein (PMID 20084675)
- morin inhibits the reaction [Diethylnitrosamine results in increased expression of MMP9 protein] (PMID 19539802)
- [indole-3-carbinol co-treated with Diethylnitrosamine co-treated with Acetylcysteine] results in decreased expression of MOV10L1 mRNA (PMID 22129741)
- [Diethylnitrosamine co-treated with Clofibric Acid] affects the expression of MPDZ mRNA (PMID 17602206)
- Diethylnitrosamine promotes the reaction [[Sodium Fluoride results in increased abundance of Fluorides] which results in increased activity of MPO protein] (PMID 30920066)
- [Sodium Fluoride results in increased abundance of Fluorides] promotes the reaction [Diethylnitrosamine results in increased activity of MPO protein] (PMID 30920066)
- [Diethylnitrosamine co-treated with caffeic acid phenethyl ester] results in decreased expression of MPRIP mRNA (PMID 20360939)
- [Diethylnitrosamine co-treated with beta-Naphthoflavone] results in increased expression of MPZL1 mRNA (PMID 18164116)
- [indole-3-carbinol co-treated with Diethylnitrosamine co-treated with Acetylcysteine] results in decreased expression of MRAP mRNA (PMID 22129741)
- [Diethylnitrosamine co-treated with Clofibric Acid] affects the expression of MRPL16 mRNA (PMID 17602206)
- [Diethylnitrosamine co-treated with Clofibric Acid] affects the expression of MRPL17 mRNA (PMID 17602206)
- [Diethylnitrosamine co-treated with Clofibric Acid] affects the expression of MRPL4 mRNA (PMID 17602206)
- [Diethylnitrosamine co-treated with Clofibric Acid] affects the expression of MRPL9 mRNA (PMID 17602206)
- [Diethylnitrosamine co-treated with Clofibric Acid] affects the expression of MRPS18B mRNA (PMID 17602206)
- [Diethylnitrosamine co-treated with Clofibric Acid] affects the expression of MRPS2 mRNA (PMID 17602206)
- [Diethylnitrosamine co-treated with Clofibric Acid] affects the expression of MRPS25 mRNA (PMID 17602206)
- [Diethylnitrosamine co-treated with Clofibric Acid] affects the expression of MRPS26 mRNA (PMID 17602206)
- [Diethylnitrosamine co-treated with Clofibric Acid] affects the expression of MRPS34 mRNA (PMID 17602206)
- [indole-3-carbinol co-treated with Diethylnitrosamine co-treated with Acetylcysteine] results in decreased expression of MS4A8A mRNA (PMID 22129741)
- [indole-3-carbinol co-treated with Diethylnitrosamine co-treated with Acetylcysteine] results in decreased expression of MSGN1 mRNA (PMID 22129741)
- [Diethylnitrosamine co-treated with Clofibric Acid] affects the expression of MSL3 mRNA (PMID 17602206)
- [Diethylnitrosamine co-treated with Thioacetamide] results in increased expression of MSLN mRNA (PMID 28943392)
- [Diethylnitrosamine co-treated with beta-Naphthoflavone] results in increased expression of MSMO1 mRNA (PMID 18164116)
- [Diethylnitrosamine co-treated with beta-Naphthoflavone] results in decreased expression of MSRA mRNA (PMID 18164116)
- [Diethylnitrosamine co-treated with caffeic acid phenethyl ester] results in decreased expression of MSX2 mRNA (PMID 20360939)
- [Diethylnitrosamine co-treated with Clofibric Acid] affects the expression of MTA3 mRNA (PMID 17602206)
- [Diethylnitrosamine co-treated with Thioacetamide] results in decreased expression of MTARC1 mRNA (PMID 28943392)
- [Diethylnitrosamine co-treated with caffeic acid phenethyl ester] results in decreased expression of MTERF1 mRNA (PMID 20360939)
- [indole-3-carbinol co-treated with Diethylnitrosamine] results in increased expression of MTHFR mRNA (PMID 22129741)
- neferine inhibits the reaction [Diethylnitrosamine results in increased expression of MTOR mRNA] (PMID 30423403)
- caffeic acid phenethyl ester inhibits the reaction [Diethylnitrosamine results in increased expression of MTUS1 mRNA] (PMID 20360939)
- [Diethylnitrosamine co-treated with beta-Naphthoflavone] results in increased expression of MTUS1 mRNA (PMID 18164116)
- [Diethylnitrosamine co-treated with caffeic acid phenethyl ester] results in decreased expression of MUC1 mRNA (PMID 20360939)
- [Phenobarbital co-treated with Diethylnitrosamine] results in increased expression of MUC2 protein (PMID 20935162)
- [indole-3-carbinol co-treated with Diethylnitrosamine co-treated with Acetylcysteine] results in decreased expression of MUC6 mRNA (PMID 22129741)
- [Diethylnitrosamine co-treated with Thioacetamide] results in decreased expression of MUG1 mRNA (PMID 28943392)
- [Diethylnitrosamine co-treated with Thioacetamide] results in decreased expression of MUG2 mRNA (PMID 28943392)
- [Diethylnitrosamine co-treated with beta-Naphthoflavone] results in decreased expression of MUP4 mRNA (PMID 18164116)
- [Diethylnitrosamine co-treated with Thioacetamide] results in decreased expression of MUP4 mRNA (PMID 28943392)
- [Diethylnitrosamine co-treated with beta-Naphthoflavone] results in decreased expression of MUP5 mRNA (PMID 18164116)
- [Diethylnitrosamine co-treated with Thioacetamide] results in decreased expression of MUP5 mRNA (PMID 28943392)
- [Diethylnitrosamine co-treated with beta-Naphthoflavone] results in increased expression of MVD mRNA (PMID 18164116)
- [Diethylnitrosamine co-treated with kojic acid co-treated with Diethylnitrosamine] results in decreased expression of MVP mRNA (PMID 18544905)
- [Diethylnitrosamine co-treated with caffeic acid phenethyl ester] results in decreased expression of MXI1 mRNA (PMID 20360939)
- [Diethylnitrosamine co-treated with Clofibric Acid] affects the expression of MYBBP1A mRNA (PMID 17602206)
- [Diethylnitrosamine co-treated with beta-Naphthoflavone] results in increased expression of MYBPH mRNA (PMID 18164116)
- [2-Acetylaminofluorene co-treated with Diethylnitrosamine] results in increased expression of MYC protein (PMID 17696247)
- Acetylcysteine inhibits the reaction [[indole-3-carbinol co-treated with Diethylnitrosamine] results in increased expression of MYC mRNA] (PMID 22129741)
- Betaine inhibits the reaction [Diethylnitrosamine results in increased expression of MYC mRNA] (PMID 19642983)
- bicyclol inhibits the reaction [Diethylnitrosamine results in increased expression of MYC mRNA] (PMID 17106253)
- [bisphenol A co-treated with Diethylhexyl Phthalate co-treated with Diethylnitrosamine] results in increased expression of MYC mRNA (PMID 36608567)
- [bisphenol A co-treated with Diethylhexyl Phthalate co-treated with Diethylnitrosamine] results in increased expression of MYC protein (PMID 36608567)
- [bisphenol A co-treated with Diethylnitrosamine co-treated with Methylnitrosourea co-treated with diisopropanolnitrosamine] results in increased expression of MYC mRNA (PMID 34186418)
- [bisphenol A co-treated with Diethylnitrosamine co-treated with Methylnitrosourea co-treated with diisopropanolnitrosamine] results in increased expression of MYC protein (PMID 34186418)
- [bisphenol A co-treated with Diethylnitrosamine] results in increased expression of MYC protein (PMID 36608567)
- [Diethylhexyl Phthalate co-treated with bisphenol A co-treated with Diethylnitrosamine co-treated with Methylnitrosourea co-treated with diisopropanolnitrosamine] results in increased expression of MYC mRNA (PMID 34186418)
- [Diethylhexyl Phthalate co-treated with bisphenol A co-treated with Diethylnitrosamine co-treated with Methylnitrosourea co-treated with diisopropanolnitrosamine] results in increased expression of MYC protein (PMID 34186418)
- [Diethylhexyl Phthalate co-treated with Diethylnitrosamine co-treated with Methylnitrosourea co-treated with diisopropanolnitrosamine] results in increased expression of MYC mRNA (PMID 34186418)
- [Diethylhexyl Phthalate co-treated with Diethylnitrosamine co-treated with Methylnitrosourea co-treated with diisopropanolnitrosamine] results in increased expression of MYC protein (PMID 34186418)
- [Diethylnitrosamine co-treated with Methylnitrosourea co-treated with diisopropanolnitrosamine] results in increased expression of MYC protein (PMID 34186418)
- [Diethylnitrosamine co-treated with Phenobarbital] results in increased expression of MYC mRNA (PMID 7576107)
- [Diethylnitrosamine co-treated with Phenobarbital] results in increased expression of MYC protein (PMID 20935162)
- Drugs, Chinese Herbal inhibits the reaction [[2-Acetylaminofluorene co-treated with Diethylnitrosamine] results in increased expression of MYC protein] (PMID 17696247)
- [indole-3-carbinol co-treated with Diethylnitrosamine] results in increased expression of MYC mRNA (PMID 22129741)
